L-arginine biosynthesis in Mycolicibacterium paratuberculosis (strain ATCC BAA-968 / K-10) (Mycobacterium paratuberculosis)

Class: Amino-acid biosynthesis

Regulator: Arginine repressor, gene argR (MAP_1366), UniProt Q740I4
  Location: Cytoplasm
  Function: Regulates arginine biosynthesis genes.

Sub-pathway: L-ornithine and N-acetyl-L-glutamate from L-glutamate and N(2)-acetyl-L-ornithine (cyclic)
Step 1 of 1: Arginine biosynthesis bifunctional protein ArgJ, gene argJ (MAP_1362), UniProt P62063, EC 2.3.1.35, 2.3.1.1
  N(2)-acetyl-L-ornithine + L-glutamate = N-acetyl-L-glutamate + L-ornithine [RHEA:15349]
  L-glutamate + acetyl-CoA = N-acetyl-L-glutamate + CoA + H(+) [RHEA:24292]
  Location: Cytoplasm
  Function: Catalyzes two activities which are involved in the cyclic version of arginine biosynthesis: the synthesis of N-acetylglutamate from glutamate and acetyl-CoA as the acetyl donor, and of ornithine by transacetylation between N(2)-acetylornithine and glutamate.
  Evidence for the pathway: by sequence model

Sub-pathway: N(2)-acetyl-L-ornithine from L-glutamate
Step 1 of 4: Arginine biosynthesis bifunctional protein ArgJ, gene argJ (MAP_1362), UniProt P62063, EC 2.3.1.35, 2.3.1.1
  N(2)-acetyl-L-ornithine + L-glutamate = N-acetyl-L-glutamate + L-ornithine [RHEA:15349]
  L-glutamate + acetyl-CoA = N-acetyl-L-glutamate + CoA + H(+) [RHEA:24292]
  Location: Cytoplasm
  Function: Catalyzes two activities which are involved in the cyclic version of arginine biosynthesis: the synthesis of N-acetylglutamate from glutamate and acetyl-CoA as the acetyl donor, and of ornithine by transacetylation between N(2)-acetylornithine and glutamate.
  Evidence for the pathway: by sequence model
Step 2 of 4: Acetylglutamate kinase, gene argB (MAP_1363), UniProt Q740I7, EC 2.7.2.8
  N-acetyl-L-glutamate + ATP = N-acetyl-L-glutamyl 5-phosphate + ADP [RHEA:14629]
  Location: Cytoplasm
  Function: Catalyzes the ATP-dependent phosphorylation of N-acetyl-L-glutamate.
  Evidence for the pathway: by sequence model
Step 3 of 4: N-acetyl-gamma-glutamyl-phosphate reductase, gene argC (MAP_1361), UniProt Q740I9, EC 1.2.1.38
  N-acetyl-L-glutamate 5-semialdehyde + phosphate + NADP(+) = N-acetyl-L-glutamyl 5-phosphate + NADPH + H(+) [RHEA:21588]
  Location: Cytoplasm
  Evidence for the pathway: by sequence model

Sub-pathway: carbamoyl phosphate from bicarbonate
Step 1 of 1: Carbamoyl phosphate synthase small chain, gene carA (MAP_1118), UniProt Q741H2, EC 6.3.5.5
  hydrogencarbonate + L-glutamine + 2 ATP + H2O = carbamoyl phosphate + L-glutamate + 2 ADP + phosphate + 2 H(+) [RHEA:18633]
  L-glutamine + H2O = L-glutamate + NH4(+) [RHEA:15889]
  Evidence for the pathway: by sequence model

Sub-pathway: L-arginine from L-ornithine and carbamoyl phosphate
Step 1 of 3: Ornithine carbamoyltransferase, gene argF (MAP_1365), UniProt Q740I5, EC 2.1.3.3
  carbamoyl phosphate + L-ornithine = L-citrulline + phosphate + H(+) [RHEA:19513]
  Location: Cytoplasm
  Function: Reversibly catalyzes the transfer of the carbamoyl group from carbamoyl phosphate (CP) to the N(epsilon) atom of ornithine (ORN) to produce L-citrulline.
  Evidence for the pathway: by sequence model
Step 2 of 3: Argininosuccinate synthase, gene argG (MAP_1367), UniProt P61525, EC 6.3.4.5
  L-citrulline + L-aspartate + ATP = 2-(N(omega)-L-arginino)succinate + AMP + diphosphate + H(+) [RHEA:10932]
  Location: Cytoplasm
  Evidence for the pathway: by sequence model
Step 3 of 3: Argininosuccinate lyase, gene argH (MAP_1368), UniProt Q740I3, EC 4.3.2.1
  2-(N(omega)-L-arginino)succinate = fumarate + L-arginine [RHEA:24020]
  Location: Cytoplasm
  Evidence for the pathway: by sequence model
